MNXR168987: reaction in the MetaNetX namespace

Reaction: 6 Fe(II)-[cytochrome b5] (MNXM1090125) + 4alpha-methylzymosterol (MNXM1104216) + 3 O2 (MNXM735438) = 6 Fe(III)-[cytochrome b5] (MNXM1090126) + 4alpha-carboxyzymosterol (MNXM739474) + 4 H2O (WATER)
Not balanced or not checked.
Compounds:
- Fe(II)-[cytochrome b5] (MNXM1090125; rheaG:10438)
- 4alpha-methylzymosterol (MNXM1104216; chebi:1949), C28H46O, charge 0, SMILES CC(C)=CCC[C@@H](C)[C@H]1CC[C@H]2C3=C(CC[C@]12C)[C@@]1(C)CC[C@H](O)[C@@H](C)[C@@H]1CC3
- O2 (MNXM735438; chebi:15379), O2, charge 0, SMILES O=O
- Fe(III)-[cytochrome b5] (MNXM1090126; rheaG:10439)
- 4alpha-carboxyzymosterol (MNXM739474; chebi:143575), C28H43O3, charge -1, SMILES CC(C)=CCC[C@@H](C)[C@H]1CC[C@H]2C3=C(CC[C@]12C)[C@@]1(C)CC[C@H](O)[C@@H](C(=O)[O-])[C@@H]1CC3
- H2O (WATER; mnx:WATER), H2O, charge 0, SMILES [H]O[H]

The same reaction in each source database:
- Rhea 47056: 4alpha-methylzymosterol + 6 Fe(II)-[cytochrome b5] + 3 O2 + 5 H(+) = 4alpha-carboxyzymosterol + 6 Fe(III)-[cytochrome b5] + 4 H2O
